Reaction: Pectic acid(n+2) <=> G10113 + Pectic acid(n)
KEGG reaction R06240

Equation:
Pectic acid(n+2) <=> G10113 + Pectic acid(n)

Enzymes:
4.2.99.4 Transferred to (EC 4.2.2.2)
pectate disaccharide-lyase (EC 4.2.2.9)

Orthologs:
pectate lyase (pel, K01728): Arabidopsis AT1G04680, AT1G11920, AT59, AT1G30350, AT1G67750, AT2G02720, AT3G01270, AT3G07010, AT3G09540, AT3G24230, AT3G24670, AT3G27400, AT3G53190, PMR6, AT3G55140, AT4G13210, AT4G13710, RHS14, AT4G22090, AT4G24780, AT5G04310, AT5G09280, AT5G15110, AT5G48900, AT5G55720, AT5G63180
pectate disaccharide-lyase (pelW, K01731)

Comment:
Same as: R02361

Cross-references:
RHEA: 57107
